ypjB
Escherichia coli K-12 MG1655, RegulonDB 14.5

Location: 2783638-2784429, reverse strand
Promoter sequences: the transcription start is the capital letter

Genes in order:
1. ypjB (b2649): DUF5508 domain-containing protein YpjB

Transcription units:
- ypjB, from promoter ypjBp, start -389 from ypjB, sequence catcagagacgtatcgcggtgctcttgaaactttacaaaaaatgatgtctgaatgtatatAtcaagaaggcaacgcctttg. Weak evidence, PMID 22685278.
